Curated chemical-gene interactions, Comparative Toxicogenomics Database
Organism: Canis lupus familiaris

Effects on cell and tissue processes:
- the compound affects the reaction [Histamine results in decreased regulation of blood pressure], in Blood Vessels (PMID 44456)

Compound: thioglycerol (MeSH C009465)
